Subunit: MYC
Organism: Homo sapiens

Complexes listed under this subunit:
MYC-Miz1: MYC, ZBTB17 [SPIKE]
MYC x2 [PDB; PDB:5i50, PDB:5i4z]
MYC-MAX-MIZ1: MYC, MAX, ZMIZ1 [SPIKE]
c-Myc-Max-Arf complex: MYC, MAX, CDKN2A [Compleat; PMID 15361884]
TFAP2C-Myc-KDM5B complex: MYC, TFAP2C, KDM5B [CORUM; PMID 22371483]
MYC-MAX-BLOC1S1 complex: MYC, MAX, BLOC1S1 [Compleat; PMID 10611234]
MYC-DNMT3A-ZBTB17 complex: MYC, ZBTB17, DNMT3A [CORUM, Compleat; PMID 15616584]
FOXO3-MYC complex: FOXO3, MYC [ComplexPortal; PMID 21915097, 14755292, 18393360]
c-MYC-BIN1 complex: BIN1, MYC [ComplexPortal, PDB; PMID 10412034, 8782822, 14755292, 15992821; PDB:1mv0]
MYC-MAX complex: MYC x2, MAX x2 [CORUM, Compleat, ComplexPortal, KEGG-MEDICUS, PDB, SPIKE; PMID 8425218, 31260268, 12584560, 8224841, 14755292, 12553908, 24384812; PDB:6G6J, PDB:6g6l, PDB:6g6k, PDB:1nkp, PDB:6g6j, PDB:6G6K, PDB:6G6L, PDB:1NKP]